An enzyme

Reaction
- xylitol + NADP+ = D-xylose + NADPH + H+

Reactions in KEGG
- Xylitol + NADP+ <=> D-Xylose + NADPH + H+ (R01431)

Substrates
- xylitol; NADP+

Products
- D-xylose; NADPH; H+

Name of this enzyme: D-xylose reductase (NADPH)
EC 1.1.1.431
Class: Oxidoreductases > Acting on the CH-OH group of donors > With NAD+ or NADP+ as acceptor
Systematic name: xylitol:NADP+ oxidoreductase
Also called: XYL1 (gene name, ambiguous); xyl1 (gene name, ambiguous); xyrA (gene name); xyrB (gene name)

Comment
- Xylose reductases catalyse the reduction of xylose to xylitol, the initial reaction in the fungal D-xylose degradation pathway. Most of the enzymes exhibit a strict requirement for NADPH (e.g. the enzymes from Saccharomyces cerevisiae, Aspergillus niger, Trichoderma reesei, Candida tropicalis, Saitozyma flava, and Candida intermedia). Some D-xylose reductases have dual cosubstrate specificity, though they still prefer NADPH to NADH (cf. EC 1.1.1.307, D-xylose reductase [NAD(P)H]). Very rarely the enzyme prefers NADH (cf. EC 1.1.1.430, D-xylose reductase (NADH)).

Orthologs
- D-xylose/L-arabinose reductase (NADPH) (XYRB, K26066)
- D-xylose reductase (XYL1, XYRA, K17743): budding yeast GRE3

History
- EC 1.1.1.431 created 2022

References
- Bolen PL and Detroy RW. Induction of NADPH-linked D-xylose reductase and NAD-linked xylitol dehydrogenase activities in Pachysolen tannophilus by D-xylose, L-arabinose, or D-galactose. Biotechnol Bioeng 27:302-7 (1985) PMID:18553673
- Suzuki T et al. Expression of xyrA gene encoding for D-Xylose reductase of Candida tropicalis and production of xylitol in Escherichia coli. J Biosci Bioeng 87:280-4 (1999) PMID:16232468
- Nidetzky B et al. Binding energy and specificity in the catalytic mechanism of yeast aldose reductases. Biochem J 344 Pt 1:101-7 (1999) PMID:10548539
- Mayr P et al. D-Xylose metabolism by Candida intermedia: isolation and characterisation of two forms of aldose reductase with different coenzyme specificities. J Chromatogr B Biomed Sci Appl 737:195-202 (2000) PMID:10681056
- Sene L et al. Preliminary kinetic characterization of xylose reductase and xylitol dehydrogenase extracted from Candida guilliermondii FTI 20037 cultivated in sugarcane bagasse hydrolysate for xylitol production. Appl Biochem Biotechnol 91-93:671-80 (2001) PMID:11963895
- Jeong EY et al. Mutational study of the role of tyrosine-49 in the Saccharomyces cerevisiae xylose reductase. Yeast 18:1081-9 (2001) PMID:11481678
- Chroumpi T et al. Revisiting a 'simple' fungal metabolic pathway reveals redundancy, complexity and diversity. Microb Biotechnol 14:2525-2537 (2021) PMID:33666344
- Terebieniec A et al. Characterization of d-xylose reductase, XyrB, from Aspergillus niger. Biotechnol Rep (Amst) 30:e00610 (2021) PMID:33842213
